RHEA:39587: 3-oxo-(10Z,13Z,16Z,19Z,22Z,25Z)-octacosahexaenoyl-CoA + NADPH + H(+) = (3R)-hydroxy-(10Z,13Z,16Z,19Z,22Z,25Z)-octacosahexaenoyl-CoA + NADP(+)

Left side:
- 3-oxo-(10Z,13Z,16Z,19Z,22Z,25Z)-octacosahexaenoyl-CoA [(10Z,13Z,16Z,19Z,22Z,25Z)-3-oxooctacosahexaenoyl-CoA(4−)]: CHEBI:74311; formula C49H72N7O18P3S, charge -4; SMILES CC/C=C\C/C=C\C/C=C\C/C=C\C/C=C\C/C=C\CCCCCCC(=O)CC(=O)SCCNC(=O)CCNC(=O)[C@H](O)C(C)(C)COP(=O)([O-])OP(=O)([O-])OC[C@H]1O[C@@H](n2cnc3c(N)ncnc32)[C@H](O)[C@@H]1OP(=O)([O-])[O-]
- NADPH [NADPH(4−)]: CHEBI:57783; formula C21H26N7O17P3, charge -4; SMILES NC(=O)C1=CN([C@@H]2O[C@H](COP(=O)([O-])OP(=O)([O-])OC[C@H]3O[C@@H](n4cnc5c(N)ncnc54)[C@H](OP(=O)([O-])[O-])[C@@H]3O)[C@@H](O)[C@H]2O)C=CC1
- H(+) [hydron]: CHEBI:15378; formula H, charge 1; SMILES [H+]
Right side:
- (3R)-hydroxy-(10Z,13Z,16Z,19Z,22Z,25Z)-octacosahexaenoyl-CoA [(3R,10Z,13Z,16Z,19Z,22Z,25Z)-3-hydroxyoctacosahexaenoyl-CoA(4−)]: CHEBI:76494; formula C49H74N7O18P3S, charge -4; SMILES CC/C=C\C/C=C\C/C=C\C/C=C\C/C=C\C/C=C\CCCCCC[C@@H](O)CC(=O)SCCNC(=O)CCNC(=O)[C@H](O)C(C)(C)COP(=O)([O-])OP(=O)([O-])OC[C@H]1O[C@@H](n2cnc3c(N)ncnc32)[C@H](O)[C@@H]1OP(=O)([O-])[O-]
- NADP(+) [NADP(3−)]: CHEBI:58349; formula C21H25N7O17P3, charge -3; SMILES NC(=O)c1ccc[n+]([C@@H]2O[C@H](COP(=O)([O-])OP(=O)([O-])OC[C@H]3O[C@@H](n4cnc5c(N)ncnc54)[C@H](OP(=O)([O-])[O-])[C@@H]3O)[C@@H](O)[C@H]2O)c1
Reaction SMILES (left to right): CC/C=C\C/C=C\C/C=C\C/C=C\C/C=C\C/C=C\CCCCCCC(=O)CC(=O)SCCNC(=O)CCNC(=O)[C@H](O)C(C)(C)COP(=O)([O-])OP(=O)([O-])OC[C@H]1O[C@@H](N2C=NC3=C2N=CN=C3N)[C@H](O)[C@@H]1OP(=O)([O-])[O-].NC(=O)C1=CN([C@@H]2O[C@H](COP(=O)([O-])OP(=O)([O-])OC[C@H]3O[C@@H](N4C=NC5=C4N=CN=C5N)[C@H](OP(=O)([O-])[O-])[C@@H]3O)[C@@H](O)[C@H]2O)C=CC1.[H+]>>CC/C=C\C/C=C\C/C=C\C/C=C\C/C=C\C/C=C\CCCCCC[C@@H](O)CC(=O)SCCNC(=O)CCNC(=O)[C@H](O)C(C)(C)COP(=O)([O-])OP(=O)([O-])OC[C@H]1O[C@@H](N2C=NC3=C2N=CN=C3N)[C@H](O)[C@@H]1OP(=O)([O-])[O-].NC(=O)C1=CC=C[N+]([C@@H]2O[C@H](COP(=O)([O-])OP(=O)([O-])OC[C@H]3O[C@@H](N4C=NC5=C4N=CN=C5N)[C@H](OP(=O)([O-])[O-])[C@@H]3O)[C@@H](O)[C@H]2O)=C1
Status: approved, chemically balanced.
Gene Ontology function: GO:0018454 acetoacetyl-CoA reductase activity
Specific form of: a very-long-chain (3R)-3-hydroxyacyl-CoA + NADP(+) = a very-long-chain 3-oxoacyl-CoA + NADPH + H(+) (RHEA:48680)

Literature: PMID:12482854
